Ferric-hydroxamate ABC transporter complex
Organism: Escherichia coli K-12
Complex Portal accession: CPX-4286
Also called: Iron (III) hydroxamate ABC transporter complex; fhuCDB; Ferric-hydroxamate inner membrane transporter complex
Assembly: Heteropentamer

Imports various ferric (Fe3+) hyroxamates such as coprogen or ferrichrome from the periplasm across the cytoplasmic membrane. Iron hydroxamates are transferred from fhuD to fhuB, then translocates across the cytoplasmic membrane energized by fhuC-catalyzed ATP hydrolysis, which induces a conformational change in fhuB. Member of the ATP-binding cassette (ABC) transporter family, prokaryote-type (PK-type) subfamily.

Properties: ATP-binding cassette (ABC) transporters are integral membrane proteins that actively transport molecules across the lipid membrane against a concentration gradient, using the energy derived from the hydrolysis of ATP. ABC transporters are composed of two transmembrane domains (TMDs) which are the integral membrane proteins and two nucleotide binding domain (NBDs) proteins associated with the TMDs on one side of the membrane. The TMDs form the transport channel and consist of several membrane-spanning alpha-helices. The NBDs bind and hydrolyse ATP. ATP binding induces conformational changes in the NBDs, forcing them into closer contact and forming the characteristic nucleotide sandwich dimer. This then causes a conformational change in the TMDs which results in the opening of the transport channel. The PK-type ABC transporters are importers that require additional periplasmic binding proteins to recruit substrates from the extracellular space and deliver them to the core transporter. Typically each component in PK-type ABC transporters is a separate protein, arising from an individual gene in an operon coding for the complete transporter.

Gene Ontology: iron ion import across plasma membrane (GO:0098711); ferric iron binding (GO:0008199); ATP-binding cassette (ABC) transporter complex, substrate-binding subunit-containing (GO:0055052); ATPase activity (GO:0016887); ATP binding (GO:0005524)

Components:
- fhuB (Iron(3+)-hydroxamate import system permease protein FhuB, UniProt P06972), 2 copies
- fhuC (Iron(3+)-hydroxamate import ATP-binding protein FhuC, UniProt P07821), 2 copies
- fhuD (Iron(3+)-hydroxamate-binding protein FhuD, UniProt P07822), 1 copy

Ligands: Ferric-hydroxamate (CHEBI:84688)
EC: 7.2.2.16
Evidence: biological system reconstruction evidence based on inference from background scientific knowledge used in manual assertion (ECO:0005547)
References: PMID 18634750, PMID 1551849